Pathway figure: Schematic illustration of the molecular processes leading to apoptosis in renal proximal tubular epithelial cells
Paper: Septic acute kidney injury: molecular mechanisms and the importance of stratification and targeting therapy. Eric D Morrell, et al. Crit Care. 2014;18:501. PMC4729166, F2
Candidate Homo sapiens genes, from OCR of the figure and alias matching: FAS, BAX, MYD88, FADD

Caption: Schematic illustration of the molecular processes leading to apoptosis in renal proximal tubular epithelial cells. So-called death receptors such as Fas, TNF receptor-1 (TNFR-1), or the TNF-related apoptosis-inducing ligand (TRAIL) receptors bind with extracellular ligands to activate downstream activator caspases []. This process is usually mediated by the FADD (Fas-associated protein with death domain) receptor, and ultimately activates caspase-3 - the effector molecule. Within the cell, the intrinsic pathway is initiated via cellular stresses: reactive oxygen species (ROS), nitric oxide, decreased ATP, or cell-cell/cell-matrix perturbations []. In response to those stresses, BAX migrates into the mitochondria via activation from BH3-only proteins within the Bcl-2 family []. Once they have entered the mitochondria, BAX and other pro-apoptotic proteins form pores within the mitochondrial wall, allowing for the release of cytochrome c, which triggers caspase-dependent and -independent pathways [].
